4-Chloro-7-nitrobenzofurazan
Oryctolagus cuniculus, Comparative Toxicogenomics Database, MeSH D009327

Effects on cell and tissue processes:
- 4-Chloro-7-nitrobenzofurazan inhibits the reaction [Adenosine Triphosphate results in increased proton transmembrane transport], in Kidney (PMID 2461097)
